MNXR171301: reaction in the MetaNetX namespace

Reaction: H(+) + (R)-10-hydroxyoctadecanoate + 1-hexadecanoyl-sn-glycero-3-phospho-L-serine = 1-hexadecanoyl-2-(10-hydroxyoctadecanoyl)-sn-glycero-3-phospho-L-serine + H2O
Mass and charge balanced.
Compounds:
- H(+) (MNXM1; mnx:PROTON), H, charge 1, SMILES [H+]
- (R)-10-hydroxyoctadecanoate (MNXM4197; chebi:15683), C18H35O3, charge -1, SMILES CCCCCCCC[C@@H](O)CCCCCCCCC(=O)[O-]
- 1-hexadecanoyl-sn-glycero-3-phospho-L-serine (MNXM78597; chebi:75020), C22H43NO9P, charge -1, SMILES CCCCCCCCCCCCCCCC(=O)OC[C@@H](O)COP(=O)([O-])OC[C@H]([NH3+])C(=O)[O-]
- 1-hexadecanoyl-2-(10-hydroxyoctadecanoyl)-sn-glycero-3-phospho-L-serine (MNXM746958; chebi:143094), C40H77NO11P, charge -1, SMILES CCCCCCCCCCCCCCCC(=O)OC[C@H](COP(=O)([O-])OC[C@H]([NH3+])C(=O)[O-])OC(=O)CCCCCCCCC(O)CCCCCCCC
- H2O (WATER; mnx:WATER), H2O, charge 0, SMILES [H]O[H]

The same reaction in each source database:
- Rhea 59372: 1-hexadecanoyl-2-(10-hydroxyoctadecanoyl)-sn-glycero-3-phospho-L-serine + H2O = 10-hydroxyoctadecanoate + 1-hexadecanoyl-sn-glycero-3-phospho-L-serine + H(+)
